Type: protein
Organism: Homo sapiens

Curated causal relations that act on it:
1. AKT (protein family: AKT1, AKT2, AKT3) stabilizes [this protein] by phosphorylation at Ser775 (ATRKRRWsAPESRKL).
  Evidence (PMID 12757707; Homo sapiens, HeLa cell): Interaction of [this protein] and 14-3-3 Requires Akt Phosphorylation at S776. 14-3-3 protein, a multifunctional regulatory molecule, mediates the neurotoxicity of [this protein] by binding to and stabilizing [this protein], thereby slowing its normal degradation.
2. AKT1 (RAC-alpha serine/threonine-protein kinase) stabilizes [this protein] by phosphorylation at Ser775 (ATRKRRWsAPESRKL).
  Evidence (PMID 12757707; Homo sapiens, HeLa cell): Interaction of [this protein] and 14-3-3 Requires Akt Phosphorylation at S776. 14-3-3 protein, a multifunctional regulatory molecule, mediates the neurotoxicity of [this protein] by binding to and stabilizing [this protein], thereby slowing its normal degradation.
3. RPS6KA5 (Ribosomal protein S6 kinase alpha-5) stabilizes [this protein] by phosphorylation.
  Evidence (PMID 23719381; Homo sapiens): In summary, the data from the cell based screen, biochemical studies and genetic interactions strongly suggest that MSK1 phosphorylates [this protein] and regulates its stability.
4. DZIP3 (E3 ubiquitin-protein ligase DZIP3) destabilizes [this protein] by polyubiquitination.
  Evidence (PMID 24326307; Homo sapiens, HeLa cell): HOTAIR associates with E3 ubiquitin ligases bearing RNA-binding domains, Dzip3 and Mex3b, as well as with their respective ubiquitination substrates, [this protein] and Snurportin-1. In this manner, HOTAIR facilitates the ubiquitination of [this protein] by Dzip3 and Snurportin-1 by Mex3b in cells and in vitro, and accelerates their degradation.
5. MDM2 (E3 ubiquitin-protein ligase Mdm2) destabilizes [this protein] by ubiquitination.
  Evidence (PMID 28212558; Homo sapiens): NICD and MDM2 ubiquitinate and degrade [this protein]. These results suggest that NICD and MDM2 synergistically reduce [this protein] expression at the posttranscriptional level.
6. STUB1 (E3 ubiquitin-protein ligase CHIP) destabilizes [this protein] by ubiquitination.
  Evidence (PMID 16831871; Homo sapiens): CHIP protects from the neurotoxicity of expanded and wild-type [this protein] and promotes their ubiquitination and degradation Interestingly, CHIP also interacts with and ubiquitinates unexpanded [this protein]

Regulated entity: ATXN1
Identifier: P54253
Protein name: Ataxin-1